Curated chemical-gene interactions, Comparative Toxicogenomics Database
Organism: Homo sapiens

The compound results in increased activity of protein alternative form:
- PPARG (PMID 23563205)

Compound: englitazone (MeSH C066021)
